Type: peptide

Targets:
B1 receptor [Bdkrb1] (antagonist; pKi 7.4-7.6; rat; PMID 10422787)
B1 receptor [BDKRB1] (antagonist; pKi 6.6-8.4; human; PMID 10422787, 9313952)
B1 receptor [Bdkrb1] (antagonist; pKi 7.6; mouse; PMID 8856107)
B1 receptor [Bdkrb1] (antagonist; pA2 7.2; mouse; PMID 9650825)

Ligand: [des-Arg10]icatibant